trehalose degradation II (cytosolic)

Source: MetaCyc pathway diagram

Identifier: PWY0-1182

Processes:
1. ATP + D-glucopyranose => D-glucopyranose 6-phosphate + H+ + ADP
   catalysed by: hexokinase-2 [mitochondrial outer membrane]; glucokinase; GlcK; hK I [membrane]; Glk (needs or is activated by Mg2+, Co2+, Mn2+); GLK; hexokinase-3 [membrane]; Glk (inhibited by phosphoenolpyruvate, D-glucosamine); hexokinase; Glk (needs or is activated by Mn2+, Co2+) (inhibited by β-D-glucose 6-phosphate, ADP); hexokinase [chloroplast stroma]; glucokinase (inhibited by ADP, β-D-glucose 6-phosphate); fructokinase / hexokinase
2. H2O + α,α-trehalose => α-D-glucopyranose + β-D-glucopyranose
   catalysed by: neutral trehalase; acid trehalase; trehalase (bound form) (inhibited by N,N,N',N'-tetramethylethylenediamine, ammonium, diethylpyrocarbonate, K+, Na+, 1-ethyl-3-(3-dimethylaminopropyl)-carbodiimide); TreF; neutral trehalase (inhibited by EGTA, Hg2+, EDTA, p-hydroxymercuribenzoate); TreA [outer membrane-bounded periplasmic space] (inhibited by casuarine [outer membrane-bounded periplasmic space])
